EC 2.4.1.111: coniferyl-alcohol glucosyltransferase (BRENDA)
Reaction: UDP-glucose + coniferyl alcohol = UDP + coniferin
Class: Transferases > Glycosyltransferases > Hexosyltransferases
Synonyms: CAGT, glucosyltransferase, uridine diphosphoglucose-coniferyl alcohol, UDP-glucose coniferyl alcohol glucosyltransferase, uridine diphosphoglucose-coniferyl alcohol glucosyltransferase
KEGG pathways: Biosynthesis of secondary metabolites; Phenylpropanoid biosynthesis
MetaCyc pathways: coniferin metabolism; eupatolitin 3-O-glucoside biosynthesis; monolignol glucosides biosynthesis; quercetin glucoside biosynthesis (Allium); quercetin glycoside biosynthesis (Arabidopsis); superpathway of scopolin and esculin biosynthesis

Protein in Picea abies: studied in [Schmid 1982a, Schmid 1982b]
Reaction and mechanism in Picea abies: UDP-glucose + coniferyl alcohol = UDP + coniferin (mechanism) [Schmid 1982b]
Natural substrates and products in Picea abies: UDPglucose + coniferyl alcohol -> ? (participates in lignification of spruce) [Schmid 1982a, Schmid 1982b]
Substrates and products in Picea abies: UDP-glucose + coniferyl alcohol -> UDP + coniferin [Schmid 1982a]; TDPglucose can replace UDPglucose with 17% efficiency [Schmid 1982b]; UDP-glucose + coniferyl alcohol <=> UDP + coniferin (forward reaction is about six times faster than the reverse reaction) [Schmid 1982b]; UDP-glucose + coniferyl aldehyde -> UDP + coniferaldehyde-4-O-beta-D-glucopyranoside (glucosylated at 63% the rate of coniferyl alcohol) [Schmid 1982b]; UDP-glucose + sinapaldehyde -> UDP + sinapaldehyde-4-O-beta-D-glucopyranoside (glucosylated at 48% the rate of coniferyl alcohol) [Schmid 1982b]; UDP-glucose + sinapyl alcohol -> UDP + syringin (glucosylated at 14% of the activity with coniferyl alcohol) [Schmid 1982b]; UDP-glucose + vanillic acid -> UDP + vanillic acid-4-O-beta-D-glucopyranoside (glucosylated at 14% of the activity with coniferyl alcohol) [Schmid 1982b]; UDP-glucose + vanillin -> UDP + vanillin-4-O-beta-D-glucopyranoside [Schmid 1982b]
Inhibitors (-) in Picea abies: coniferin (non-competitive, product inhibition) [Schmid 1982b]; EDTA (no inhibition) [Schmid 1982b]; PCMB (0.1 mM, complete inhibition) [Schmid 1982b]; UDP (non-competitive, product inhibition) [Schmid 1982b]
KM in Picea abies: 0.22 mM for UDPglucose [Schmid 1982a, Schmid 1982b]; 0.25 mM for coniferyl alcohol [Schmid 1982a, Schmid 1982b]; 0.58 mM for sinapyl alcohol [Schmid 1982b]; 0.64 mM for Vanillin [Schmid 1982b]
Specific activity in Picea abies: 2.436 µmol/min/mg [Schmid 1982b]
Localisation in Picea abies: cytoplasm (parietal cytoplasmic layer) [Schmid 1982a]
Source tissue in Picea abies: hypocotyl (predominantly located in epidermal and subepidermal layers, vascular bundles) [Schmid 1982a]; seedling [Schmid 1982a]; cambium [Schmid 1982b]
Subunits in Picea abies: monomer (1 * 50000, SDS-PAGE) [Schmid 1982b]
Molecular weight in Picea abies: 44000 Da (gel filtration) [Schmid 1982b]; 50000 Da (1 * 50000, SDS-PAGE) [Schmid 1982b]
pH optimum in Picea abies: 7.5 (Tris-HCl, 0.1-0.2 M, or phosphate buffer) [Schmid 1982b]
pH range in Picea abies: 5.5-8.2 (pH 5.5: about 50% of maximal activity, pH 8.2: about 70% of maximal activity, phosphate buffer) [Schmid 1982b]; 6.5-8.2 (about half-maximal activity at pH 6.5 and 83% of maximal activity at pH 8.2, Tris buffer) [Schmid 1982b]
Temperature optimum in Picea abies: 36 °C [Schmid 1982b]
Stability in Picea abies: addition of high molarity buffer, 200 mM Tris/HCl, or 2-mercaptoethanol, optimal concentration 42 mM, increases stability considerably [Schmid 1982b]; in dilute solutions addition of 10-20% glycerol or ethylene glycol increases stability [Schmid 1982b]
Storage in Picea abies: -20°C, 200 mM Tris/HCl, pH 7.5, 15% glycerol, stable for several months [Schmid 1982b]; 0-2°C, several weeks [Schmid 1982b]; glycerol, 15%, stabilizes during storage [Schmid 1982b]

Protein in Rosa sp.: studied in [Ibrahim 1976]
Natural substrates and products in Rosa sp.: UDPglucose + coniferyl alcohol -> ? (the role of this enzyme is believed to catalyze the transfer of glucose from UDPglucose to coniferyl or sinapyl alcohol as storage intermediates in lignin biosynthesis) [Ibrahim 1976]
Substrates and products in Rosa sp.: UDP-alpha-D-glucose + quercetin -> UDP + quercetin 7-O-beta-D-glucoside (glucosylated at 22% of the activity with coniferyl alcohol) [Ibrahim 1976]; UDP-glucose + caffeic acid -> UDP + ? (glucosylated at 18% of the activity with coniferyl alcohol) [Ibrahim 1976]; UDP-glucose + coniferyl alcohol -> UDP + coniferin (product: i.e. coniferyl alcohol 7-O-beta-D-glucopyranoside) [Ibrahim 1976]; UDP-glucose + coniferyl aldehyde -> UDP + coniferaldehyde-4-O-beta-D-glucopyranoside (glucosylated at 46% of the activity with coniferyl alcohol) [Ibrahim 1976]; UDP-glucose + ferulic acid -> UDP + ferulic acid-4-O-beta-D-glucopyranoside (glucosylated at 20% of the activitry with coniferyl alcohol) [Ibrahim 1976]; UDP-glucose + isorhamnetin -> UDP + isorhamnetin 7-O-beta-D-glucopyranoside (glucosylated at 22% of the activity with coniferyl alcohol) [Ibrahim 1976]; UDP-glucose + scopoletin -> UDP + scopoletin 7-O-beta-D-glucopyranoside [Ibrahim 1976]; UDP-glucose + sinapic acid -> UDP + ? (glucosylated at 21% of the activity with coniferyl alcohol) [Ibrahim 1976]; UDP-glucose + sinapyl alcohol -> UDP + syringin (glucosylated at 74% of the activity with coniferyl alcohol) [Ibrahim 1976]
Inhibitors (-) in Rosa sp.: coniferyl alcohol (above 0.08 mM, Paul's scarlet rose) [Ibrahim 1976]; EDTA (1 mM, 25% inhibition) [Ibrahim 1976]; PCMB (0.1 mM, 70% inhibition) [Ibrahim 1976]
KM in Rosa sp.: 0.0033 mM for coniferyl alcohol [Ibrahim 1976]; 0.0056 mM for sinapyl alcohol [Ibrahim 1976]; 0.02 mM for UDPglucose [Ibrahim 1976]; 0.065 mM for coniferyl aldehyde [Ibrahim 1976]
Specific activity in Rosa sp.: 0.036 µmol/min/mg (Paul's scarlet rose) [Ibrahim 1976]
Source tissue in Rosa sp.: callus [Ibrahim 1976]; cell suspension culture (10-day-old, dark-grown suspension culture) [Ibrahim 1976]
Molecular weight in Rosa sp.: 52000 Da (gel filtration) [Ibrahim 1976]
pH optimum in Rosa sp.: 7.5 (Tris-HCl buffer) [Ibrahim 1976]; 8 (phosphate buffer) [Ibrahim 1976]
pH range in Rosa sp.: 6.5-8.4 (about half-maximal activity at pH 6.5 and 8.4, Tris buffer) [Ibrahim 1976]; 7-9.2 (about half-maximal activity at pH 7 and 9.2, phosphate buffer) [Ibrahim 1976]
Storage in Rosa sp.: -20°C, addition of 28 mM 2-mercaptoethanol and 10% ethyleneglycol are required for stability, about 20% loss of activity within several weeks [Ibrahim 1976]

Protein in Forsythia ovata: studied in [Ibrahim 1977]
Substrates and products in Forsythia ovata: UDP-glucose + coniferyl alcohol -> UDP + coniferin (product: i.e. coniferyl alcohol 7-O-beta-D-glucopyranoside) [Ibrahim 1977]; UDP-glucose + ferulic acid -> UDP + ferulic acid-4-O-beta-D-glucopyranoside [Ibrahim 1977]; UDP-glucose + isorhamnetin -> UDP + isorhamnetin 7-O-beta-D-glucopyranoside (glucosylated at 18% of the activity with coniferyl alcohol) [Ibrahim 1977]; UDP-glucose + scopoletin -> UDP + scopoletin 7-O-beta-D-glucopyranoside [Ibrahim 1977]; UDP-glucose + scopoletin -> UDP + scopoletin-7-O-beta-D-glucopyranoside (glucosylated at 10% of the activity with coniferyl alcohol) [Ibrahim 1977]; UDP-glucose + sinapaldehyde -> UDP + sinapaldehyde-4-O-beta-D-glucopyranoside (glucosylated at 82% the rate of coniferyl alcohol) [Ibrahim 1977]; UDP-glucose + sinapic acid -> UDP + ? (glucosylated at 14% of the activity with coniferyl alcohol) [Ibrahim 1977]; UDP-glucose + sinapyl alcohol -> UDP + syringin (glucosylated at 82% of the activity with coniferyl alcohol) [Ibrahim 1977]; UDP-glucose + vanillin -> UDP + vanillin-4-O-beta-D-glucopyranoside (glucosylated at 17% of the activity with coniferyl alcohol) [Ibrahim 1977]
Inhibitors (-) in Forsythia ovata: PCMB [Ibrahim 1977]
KM in Forsythia ovata: 0.0037 mM for coniferyl alcohol [Ibrahim 1977]; 0.025 mM for UDPglucose [Ibrahim 1977]
Source tissue in Forsythia ovata: stem (segment) [Ibrahim 1977]
pH optimum in Forsythia ovata: 7.5 (Tris-HCl buffer) [Ibrahim 1977]; 8 (phosphate buffer) [Ibrahim 1977]
Purification in Forsythia ovata: partial [Ibrahim 1977]

Protein in Pinus banksiana: lamb [Savidge 1998]; studied in [Foerster 1995]
Substrates and products in Pinus banksiana: UDP-glucose + coniferyl alcohol -> UDP + coniferin [Savidge 1998, Foerster 1995]; UDP-glucose + sinapyl alcohol -> UDP + syringin (glucosylated at 96% of the activity with coniferyl alcohol) [Savidge 1998]
Inhibitors (-) in Pinus banksiana: coniferin (above 10 mM) [Savidge 1998]
Source tissue in Pinus banksiana: cambium (during dormancy activity is not detected in the cambium. Enzyme becomes weakly active in springtime when fusiform cells of the lateral meristem changed from densely protoplasmic to highly vacuolated states, just prior to resumption of cell-division activity. During cambial growth and xylogenesis enzyme activity in cambial derivatives is greater than that found in the cambial zone. Activity disappears when the cambium enters dormancy in August, prior to completion of lignification in the last differentiating latewood tracheids) [Savidge 1998]; cambium (initialization in the cambium in early spring with resumption of cell division activity, not detectable in the early autumn at the time when cell division has ceased and wood formation is still occuring) [Foerster 1995]
pH optimum in Pinus banksiana: 7.8 [Savidge 1998]; 7.6 [Foerster 1995]
Temperature optimum in Pinus banksiana: 40 °C [Savidge 1998, Foerster 1995]
Temperature range in Pinus banksiana: 35-45 °C (35°C: 96% of maximal activity, 45°C: 83% of maximal activity) [Savidge 1998]

Protein in Pinus strobus: studied in [Steeves 2001]
Substrates and products in Pinus strobus: UDP-glucose + coniferyl alcohol -> UDP + coniferin (product: i.e. coniferyl alcohol 7-O-beta-D-glucopyranoside) [Steeves 2001]; UDP-glucose + coniferyl aldehyde -> UDP + coniferaldehyde-4-O-beta-D-glucopyranoside [Steeves 2001]; UDP-glucose + sinapaldehyde -> UDP + sinapaldehyde-4-O-beta-D-glucopyranoside [Steeves 2001]; UDP-glucose + sinapyl alcohol -> UDP + syringin [Steeves 2001]
KM in Pinus strobus: 0.1196 mM for coniferyl alcohol [Steeves 2001]; 0.153 mM for sinapyl alcohol [Steeves 2001]; 0.2417 mM for sinapaldehyde [Steeves 2001]; 0.3174 mM for coniferyl aldehyde [Steeves 2001]
Source tissue in Pinus strobus: cambium [Steeves 2001]

Protein in Glycine max: v. Kanrich [Ibrahim 1976]
Natural substrates and products in Glycine max: UDPglucose + coniferyl alcohol -> ? (the role of this enzyme is believed to catalyze the transfer of glucose from UDPglucose to coniferyl or sinapyl alcohol as storage intermediates in lignin biosynthesis) [Ibrahim 1976]
Substrates and products in Glycine max: UDP-glucose + coniferyl alcohol -> UDP + coniferin (product: i.e. coniferyl alcohol 7-O-beta-D-glucopyranoside) [Ibrahim 1976]; UDP-glucose + sinapyl alcohol -> UDP + syringin [Ibrahim 1976]
Inhibitors (-) in Glycine max: EDTA (1 mM, 25% inhibition) [Ibrahim 1976]
Source tissue in Glycine max: callus [Ibrahim 1976]; cell suspension culture [Ibrahim 1976]

Protein in Linum usitatissimum: studied in [Ibrahim 1976]
Natural substrates and products in Linum usitatissimum: UDPglucose + coniferyl alcohol -> ? (the role of this enzyme is believed to catalyze the transfer of glucose from UDPglucose to coniferyl or sinapyl alcohol as storage intermediates in lignin biosynthesis) [Ibrahim 1976]
Substrates and products in Linum usitatissimum: UDP-glucose + coniferyl alcohol -> UDP + coniferin (product: i.e. coniferyl alcohol 7-O-beta-D-glucopyranoside) [Ibrahim 1976]
Inhibitors (-) in Linum usitatissimum: EDTA (1 mM, 25% inhibition) [Ibrahim 1976]
Source tissue in Linum usitatissimum: callus [Ibrahim 1976]; cell suspension culture [Ibrahim 1976]

Protein in Parthenocissus tricuspidata: weak activity [Ibrahim 1976]
Natural substrates and products in Parthenocissus tricuspidata: UDPglucose + coniferyl alcohol -> ? (the role of this enzyme is believed to catalyze the transfer of glucose from UDPglucose to coniferyl or sinapyl alcohol as storage intermediates in lignin biosynthesis) [Ibrahim 1976]
Substrates and products in Parthenocissus tricuspidata: UDP-glucose + coniferyl alcohol -> UDP + coniferin (product: i.e. coniferyl alcohol 7-O-beta-D-glucopyranoside) [Ibrahim 1976]
Inhibitors (-) in Parthenocissus tricuspidata: EDTA (1 mM, 25% inhibition) [Ibrahim 1976]
Source tissue in Parthenocissus tricuspidata: callus [Ibrahim 1976]; cell suspension culture [Ibrahim 1976]

Protein in Cicer arietinum / Petroselinum crispum: weak activity [Ibrahim 1976]
Natural substrates and products in Cicer arietinum / Petroselinum crispum: UDPglucose + coniferyl alcohol -> ? (the role of this enzyme is believed to catalyze the transfer of glucose from UDPglucose to coniferyl or sinapyl alcohol as storage intermediates in lignin biosynthesis) [Ibrahim 1976]
Substrates and products in Cicer arietinum / Petroselinum crispum: UDP-glucose + coniferyl alcohol -> UDP + coniferin (product: i.e. coniferyl alcohol 7-O-beta-D-glucopyranoside) [Ibrahim 1976]
Inhibitors (-) in Cicer arietinum / Petroselinum crispum: EDTA (1 mM, 25% inhibition) [Ibrahim 1976]
Source tissue in Cicer arietinum / Petroselinum crispum: cell suspension culture [Ibrahim 1976]

Protein in Nicotiana tabacum: weak activity [Ibrahim 1976]
Natural substrates and products in Nicotiana tabacum: UDPglucose + coniferyl alcohol -> ? (the role of this enzyme is believed to catalyze the transfer of glucose from UDPglucose to coniferyl or sinapyl alcohol as storage intermediates in lignin biosynthesis) [Ibrahim 1976]
Substrates and products in Nicotiana tabacum: UDP-glucose + coniferyl alcohol -> UDP + coniferin (product: i.e. coniferyl alcohol 7-O-beta-D-glucopyranoside) [Ibrahim 1976]
Inhibitors (-) in Nicotiana tabacum: EDTA (1 mM, 25% inhibition) [Ibrahim 1976]
Source tissue in Nicotiana tabacum: callus [Ibrahim 1976]

Protein in Fagus grandifolia: Ehrh Bark [Yamamoto 1990]
Substrates and products in Fagus grandifolia: UDP-glucose + coniferyl alcohol -> UDP + coniferin (Z-coniferyl alcohol is readily converted into Z-coniferin. E-coniferyl alcohol is only poorly converted into E-coniferin; product: Z-coniferyl alcohol is readily converted into Z-coniferin. E-coniferyl alcohol is only poorly converted into E-coniferin) [Yamamoto 1990]
Source tissue in Fagus grandifolia: bark [Yamamoto 1990]

References:
[Ibrahim 1976] Ibrahim, R.K.; Grisebach, H. Purification and properties of UDP-glucose: coniferyl alcohol glucosyltransferase from suspension cultures of Pauls scarlet rose (1976), Arch. Biochem. Biophys., 176, 700-708.
[Schmid 1982a] Schmid, G.; Hammer, D.K.; Ritterbusch, A.; Grisebach, H. Appearance and immunohistochemical localization of UDP-glucose:coniferyl alcohol glucosyltransferase in spruce (Picea albies (L.) Karst.) Seedlings (1982), Planta, 156, 207-212.
[Schmid 1982b] Schmid, G.; Grisebach, H. Enzymic synthesis of lignin precursors. Purification and properties of UDP glucose: coniferyl-alcohol glucosyltransferase from cambial sap of spruce (Picea abies L.) (1982), Eur. J. Biochem., 123, 363-370.
[Ibrahim 1977] Ibrahim, R.K. Glucosylation of lignin precursors by uridine diphosphate glucose. Coniferyl alcohol glucosyltransferase in higher plants (1977), Z. Pflanzenphysiol., 85, 253-262.
[Steeves 2001] Steeves, V.; Foerster, H.; Pommer, U.; Savidge, R. Coniferyl alcohol metabolism in conifers. I. Glucosidic turnover of cinnamyl aldehydes by UDPG: coniferyl alcohol glucosyltransferase from pine cambium (2001), Phytochemistry, 57, 1085-1093.
[Yamamoto 1990] Yamamoto, E.; Inciong, M.E.J.; Davin, L.B.; Lewis, N.G. Formation of cis-coniferin in cell-free extracts of Fagus grandifolia ehrh bark (1990), Plant Physiol., 94, 209-213.
[Savidge 1998] Savidge, R.A.; Foerster, H. Seasonal activity of uridine 5'-diphosphoglucose:coniferyl alcohol glucosyltransferase in relation to cambial growth and dormancy in conifers (1998), Can. J. Bot., 76, 486-493.
[Foerster 1995] Foerster, H.; Savidge, R.A. Characterization and seasonal activity of UDPG: coniferyl alcohol glucosyl transferase linked to cambial growth in jack pine (1995), Proc. Plant Growth Reg. Soc. Am., 22nd, 402-407.